References for The Colicin J Lysis (Cjl) Family (TC 9.A.13)

Smajs, D. and G.M. Weinstock (2001). Genetic organization of plasmid ColJs, encoding colicin Js activity, immunity, and release genes. J. Bacteriol. 183: 3949-3957.